Organism: Brucella suis biovar 1 (strain 1330)

Sub-pathway: GMP from XMP (L-Gln route)
Step 1 of 1: GMP synthase [glutamine-hydrolyzing], gene guaA (BRA0361), UniProt Q8FWT4, EC 6.3.5.2
  XMP + L-glutamine + ATP + H2O = GMP + L-glutamate + AMP + diphosphate + 2 H(+) [RHEA:11680]
  Evidence for the pathway: by sequence model

Pathway: GMP biosynthesis (purine metabolism) in Brucella suis biovar 1 (strain 1330).
